Organism: Streptococcus agalactiae serotype V (strain ATCC BAA-611 / 2603 V/R)

Sub-pathway: carbamoyl phosphate from L-arginine
Step 1 of 2: Arginine deiminase, gene arcA (SAG2163), UniProt Q8DWQ2, EC 3.5.3.6
  L-arginine + H2O = L-citrulline + NH4(+) [RHEA:19597]
  Location: Cytoplasm
  Evidence for the pathway: by sequence model
Step 2 of 2: Ornithine carbamoyltransferase 1, catabolic, gene arcB1 (SAG2126), UniProt P65604, EC 2.1.3.3
  carbamoyl phosphate + L-ornithine = L-citrulline + phosphate + H(+) [RHEA:19513]
  Location: Cytoplasm
Step 2 of 2: Ornithine carbamoyltransferase 2, catabolic, gene arcB2 (SAG2165), UniProt P65606, EC 2.1.3.3
  carbamoyl phosphate + L-ornithine = L-citrulline + phosphate + H(+) [RHEA:19513]
  Location: Cytoplasm

Pathway: L-arginine degradation via ADI pathway (amino-acid degradation) in Streptococcus agalactiae serotype V (strain ATCC BAA-611 / 2603 V/R).
